The potential mechanisms of extracellular and intracellular S100 proteins during CRC progression
Role of S100 family proteins in colorectal cancer (CRC): an overview of their potential function as new biomarkers and therapeutic agents. Hamideh Raeisi, et al. Expert Rev Mol Med. 2025;27(NA). PMC12558634, F3

Schematic overview of the potential mechanisms of extracellular and intracellular S100 proteins during CRC progression. (A) inflammation inducers activate neutrophils and monocytes, leading to increase the release of S100 proteins such as S100A8 and S100A9. These proteins are the ligands of TLR4, which activates the NF-κB signalling pathway and elevates cytokine production, resulting in increases inflammation in epithelial cells. (B) Overexpression of S100A8 and S100A9 activates various immune cells (e.g., neutrophils, macrophages, T cells), leading to excessive production of cytokines. The increased expression of S100 proteins and cytokines such as TNF-α, IL-6, IL-1β, and IFN-γ stimulates the production of ROS and RNS, resulting in the induction of mutagenesis in premalignant cells. (C) S100 proteins and cytokines releases from cells can directly or indirectly affect cell proliferation, invasion, and metastasis. (D) Extracellular S100 proteins such as S100A4, S100A8, S100A9, and S100A8/S100A9 activate NF-κB and MAPK signalling and subsequently promote CRC cell survival and proliferation. Intracellular S100 proteins, such as S100A2, S100A4, S100A8, S100A9, S100A8/S100A9, S100B, and S100P, regulate signalling pathways related to cancer progression such as AKT, TGF-β, β-catenin, and P53, which are involved in the cell growth, proliferation, invasion or metastasis of CRC. Abbreviations: AKT, protein kinase B; IL, interleukin; MAPK, mitogen-activated protein kinase; NF-κB, nuclear factor κB; RAGE, advanced glycosylation end-product receptor; ROS, reactive oxygen species; RNS, reactive nitrogen species; TGF-β: Transforming Growth Factor-β; TNF-α, tumour necrosis factor alpha

Candidate Homo sapiens genes, from OCR of the figure and alias matching: IGBP1, IL1B, IL6, CXCL8, TNF, TLR4, AGER, MOK, FAM20C, TGFB1, TGFB2, TGFB3, GPR162, AKT1, AKT2, AKT3, TP53, TP63, TP73, ITK, SLC22A3
